Cisplatin (part 19 of 34)
Homo sapiens, Comparative Toxicogenomics Database, MeSH D002945

- [Cisplatin co-treated with jinfukang] results in increased expression of PODXL2 mRNA (PMID 27392435)
- [Cisplatin co-treated with jinfukang] results in increased expression of POFUT3 mRNA (PMID 27392435)
- [Cisplatin co-treated with jinfukang] results in decreased expression of POGLUT3 mRNA (PMID 27392435)
- Cisplatin promotes the reaction [jinfukang results in decreased expression of POLA1 mRNA] (PMID 27392435)
- jinfukang promotes the reaction [Cisplatin results in decreased expression of POLA1 mRNA] (PMID 27392435)
- POLA1 protein results in increased susceptibility to Cisplatin (PMID 16734730)
- [Cisplatin co-treated with jinfukang] results in increased expression of POLA2 mRNA (PMID 27392435)
- Cisplatin inhibits the reaction [Piroxicam results in increased expression of POLE2 mRNA] (PMID 21858171)
- [Cisplatin co-treated with jinfukang] results in increased expression of POLH mRNA (PMID 27392435)
- [Cisplatin co-treated with jinfukang] results in decreased expression of POLK mRNA (PMID 27392435)
- [Cisplatin co-treated with jinfukang] results in increased expression of POLR2H mRNA (PMID 27392435)
- [Cisplatin co-treated with Panobinostat] affects the expression of POLR3E mRNA (PMID 21791302)
- [Cisplatin co-treated with jinfukang] results in increased expression of POLR3GL mRNA (PMID 27392435)
- [Cisplatin co-treated with jinfukang] results in increased expression of POMGNT1 mRNA (PMID 27392435)
- [Cisplatin co-treated with jinfukang] results in increased expression of POMGNT2 mRNA (PMID 27392435)
- [Cisplatin co-treated with jinfukang] results in decreased expression of POMT2 mRNA (PMID 27392435)
- POP4 protein affects the susceptibility to Cisplatin (PMID 16217747)
- [Cisplatin co-treated with jinfukang] results in increased expression of POP5 mRNA (PMID 27392435)
- [Cisplatin co-treated with jinfukang] results in decreased expression of POPDC2 mRNA (PMID 27392435)
- [Cisplatin co-treated with jinfukang] results in increased expression of POR mRNA (PMID 27392435)
- [Cisplatin co-treated with jinfukang] results in increased expression of PORCN mRNA (PMID 27392435)
- POSTN mRNA results in decreased susceptibility to Cisplatin (PMID 25199881)
- Omeprazole inhibits the reaction [Cisplatin results in increased expression of POU2F2 protein] (PMID 30452898)
- [Cisplatin co-treated with jinfukang] results in increased expression of POU3F1 mRNA (PMID 27392435)
- [Cisplatin co-treated with Paclitaxel] results in increased expression of POU5F1 mRNA (PMID 20705681)
- [Cisplatin co-treated with Paclitaxel] results in increased expression of POU5F1 protein (PMID 20705681)
- [Cisplatin results in decreased susceptibility to Cisplatin] which results in increased expression of POU5F1 mRNA (PMID 21342274)
- [Cisplatin results in decreased susceptibility to Cisplatin] which results in increased expression of POU5F1 protein (PMID 21342274)
- [Cisplatin co-treated with jinfukang] results in decreased expression of POU6F1 mRNA (PMID 27392435)
- [Cisplatin co-treated with jinfukang] results in decreased expression of PPA1 mRNA (PMID 27392435)
- [Cisplatin co-treated with jinfukang] results in decreased expression of PPAN-P2RY11 mRNA (PMID 27392435)
- [Cisplatin co-treated with jinfukang] results in increased expression of PPARA mRNA (PMID 27392435)
- PPARG protein results in increased susceptibility to [Rosiglitazone co-treated with Cisplatin] (PMID 27417252)
- [Rosiglitazone binds to and results in increased activity of PPARG protein] which results in decreased susceptibility to Cisplatin (PMID 21781307)
- [Rosiglitazone binds to and results in increased activity of PPARG protein] which results in increased susceptibility to Cisplatin (PMID 21781307)
- PPARGC1A protein affects the reaction [SRT1720 inhibits the reaction [Cisplatin results in increased expression of PTGS2 protein]] (PMID 37497868)
- SRT1720 inhibits the reaction [Cisplatin results in decreased expression of PPARGC1A protein] (PMID 37497868)
- [Cisplatin co-treated with jinfukang] results in increased expression of PPCS mRNA (PMID 27392435)
- [Cisplatin co-treated with jinfukang] results in decreased expression of PPIL4 mRNA (PMID 27392435)
- PPM1A results in decreased susceptibility to Cisplatin (PMID 21849418)
- [Cisplatin co-treated with jinfukang] results in decreased expression of PPM1B mRNA (PMID 27392435)
- [Piroxicam co-treated with Cisplatin] results in increased expression of PPM1B mRNA (PMID 21858171)
- Cisplatin promotes the reaction [jinfukang results in increased expression of PPM1F mRNA] (PMID 27392435)
- jinfukang promotes the reaction [Cisplatin results in increased expression of PPM1F mRNA] (PMID 27392435)
- [Cisplatin co-treated with jinfukang] results in increased expression of PPM1J mRNA (PMID 27392435)
- [Cisplatin co-treated with jinfukang] results in decreased expression of PPM1K mRNA (PMID 27392435)
- [Cisplatin co-treated with jinfukang] results in decreased expression of PPM1L mRNA (PMID 27392435)
- [Cisplatin co-treated with jinfukang] results in increased expression of PPM1M mRNA (PMID 27392435)
- [Cisplatin co-treated with jinfukang] results in decreased expression of PPP1R12A mRNA (PMID 27392435)
- [Cisplatin co-treated with jinfukang] results in decreased expression of PPP1R13B mRNA (PMID 27392435)
- [Cisplatin co-treated with jinfukang] results in increased expression of PPP1R14A mRNA (PMID 27392435)
- [Cisplatin co-treated with jinfukang] results in decreased expression of PPP1R14B mRNA (PMID 27392435)
- [Cisplatin co-treated with jinfukang] results in decreased expression of PPP1R15A mRNA (PMID 27392435)
- Cisplatin inhibits the reaction [Piroxicam results in decreased expression of PPP1R15A mRNA] (PMID 21858171)
- PPP1R1B protein results in increased susceptibility to Cisplatin (PMID 17470401)
- [Cisplatin co-treated with jinfukang] results in decreased expression of PPP1R1C mRNA (PMID 27392435)
- [Cisplatin co-treated with jinfukang] results in decreased expression of PPP1R3B mRNA (PMID 27392435)
- [Cisplatin co-treated with jinfukang] results in increased expression of PPP1R3E mRNA (PMID 27392435)
- [Cisplatin co-treated with jinfukang] results in decreased expression of PPP1R3F mRNA (PMID 27392435)
- PPP1R42 results in increased susceptibility to Cisplatin (PMID 21755009)
- [Cisplatin co-treated with jinfukang] results in decreased expression of PPP1R9A mRNA (PMID 27392435)
- [Cisplatin co-treated with jinfukang] results in decreased expression of PPP2R2A mRNA (PMID 27392435)
- [Cisplatin co-treated with jinfukang] results in decreased expression of PPP2R5C mRNA (PMID 27392435)
- [Piroxicam co-treated with Cisplatin] results in decreased expression of PPP3CA mRNA (PMID 21858171)
- [Cisplatin co-treated with jinfukang] results in decreased expression of PPRC1 mRNA (PMID 27392435)
- [Cisplatin co-treated with jinfukang] results in increased expression of PPT2-EGFL8 mRNA (PMID 27392435)
- [Cisplatin co-treated with jinfukang] results in increased expression of PPY mRNA (PMID 27392435)
- [Cisplatin co-treated with jinfukang] results in increased expression of PRAP1 mRNA (PMID 27392435)
- [Cisplatin co-treated with jinfukang] results in increased expression of PRCD mRNA (PMID 27392435)
- [Cisplatin co-treated with jinfukang] results in increased expression of PRDM13 mRNA (PMID 27392435)
- PRDM7 results in increased susceptibility to Cisplatin (PMID 21755009)
- [Cisplatin co-treated with jinfukang] results in increased expression of PRDX1 mRNA (PMID 27392435)
- PRDX2 protein affects the susceptibility to Cisplatin (PMID 38294069)
- PRDX2 protein results in decreased susceptibility to Cisplatin (PMID 23911960)
- PRDX6 protein inhibits the reaction [Cisplatin results in increased abundance of Reactive Oxygen Species] (PMID 21166495)
- [Cisplatin co-treated with jinfukang] results in decreased expression of PRH1-PRR4 mRNA (PMID 27392435)
- [Cisplatin co-treated with jinfukang] results in decreased expression of PRICKLE1 mRNA (PMID 27392435)
- [Cisplatin co-treated with jinfukang] results in decreased expression of PRICKLE2 mRNA (PMID 27392435)
- [Cisplatin co-treated with jinfukang] results in increased expression of PRICKLE4 mRNA (PMID 27392435)
- [Cisplatin co-treated with jinfukang] results in decreased expression of PRKAA2 mRNA (PMID 27392435)
- [Cisplatin co-treated with jinfukang] results in decreased expression of PRKACB mRNA (PMID 27392435)
- Cisplatin promotes the reaction [jinfukang results in decreased expression of PRKCA mRNA] (PMID 27392435)
- jinfukang promotes the reaction [Cisplatin results in decreased expression of PRKCA mRNA] (PMID 27392435)
- [Cisplatin co-treated with jinfukang] results in increased expression of PRKCD mRNA (PMID 27392435)
- Cisplatin promotes the reaction [jinfukang results in decreased expression of PRKCE mRNA] (PMID 27392435)
- jinfukang promotes the reaction [Cisplatin results in decreased expression of PRKCE mRNA] (PMID 27392435)
- PRKCI protein affects the susceptibility to Cisplatin (PMID 16217747)
- [Cisplatin co-treated with jinfukang] results in increased expression of PRKCQ-AS1 mRNA (PMID 27392435)
- Cisplatin promotes the reaction [jinfukang results in increased expression of PRKCZ mRNA] (PMID 27392435)
- jinfukang promotes the reaction [Cisplatin results in increased expression of PRKCZ mRNA] (PMID 27392435)
- Cisplatin promotes the reaction [jinfukang results in decreased expression of PRKD1 mRNA] (PMID 27392435)
- jinfukang promotes the reaction [Cisplatin results in decreased expression of PRKD1 mRNA] (PMID 27392435)
- [Cisplatin co-treated with jinfukang] results in increased expression of PRKD2 mRNA (PMID 27392435)
- [Cisplatin results in decreased susceptibility to Cisplatin] which results in increased expression of PRKDC mRNA (PMID 30871063)
- PRKDC mRNA results in increased susceptibility to [Fluorouracil co-treated with Cisplatin] (PMID 18546291)
- [Cisplatin co-treated with jinfukang] results in increased expression of PRKX mRNA (PMID 27392435)
- PRMT1 protein affects the reaction [Cisplatin results in decreased expression of SQSTM1 protein] (PMID 37700640)
- [Cisplatin co-treated with jinfukang] results in increased expression of PRMT2 mRNA (PMID 27392435)
- PRNP protein results in decreased susceptibility to Cisplatin (PMID 15386405)
- [Cisplatin co-treated with jinfukang] results in decreased expression of PROB1 mRNA (PMID 27392435)
- [Cisplatin co-treated with jinfukang] results in increased expression of PROCR mRNA (PMID 27392435)
- Cisplatin promotes the reaction [jinfukang results in increased expression of PRODH mRNA] (PMID 27392435)
- jinfukang promotes the reaction [Cisplatin results in increased expression of PRODH mRNA] (PMID 27392435)
- PRODH protein affects the susceptibility to Cisplatin (PMID 16217747)
- [Cisplatin co-treated with Paclitaxel] results in increased expression of PROM1 mRNA (PMID 20705681)
- [Cisplatin results in decreased susceptibility to Cisplatin] which results in increased expression of PROM1 mRNA (PMID 30871063)
- [Cisplatin results in decreased susceptibility to Cisplatin] which results in increased expression of PROM1 protein (PMID 21342274)
- PROM1 results in decreased susceptibility to Cisplatin (PMID 21919130)
- [Cisplatin co-treated with jinfukang] results in increased expression of PRORSD1P mRNA (PMID 27392435)
- PROS1 protein affects the susceptibility to Cisplatin (PMID 16217747)
- [Cisplatin co-treated with jinfukang] results in decreased expression of PROX1 mRNA (PMID 27392435)
- [Cisplatin co-treated with jinfukang] results in decreased expression of PRPF3 mRNA (PMID 27392435)
- [Cisplatin co-treated with jinfukang] results in decreased expression of PRPF38B mRNA (PMID 27392435)
- [Cisplatin co-treated with jinfukang] results in increased expression of PRPF40B mRNA (PMID 27392435)
- [Cisplatin co-treated with jinfukang] results in increased expression of PRR13 mRNA (PMID 27392435)
- [Cisplatin co-treated with jinfukang] results in increased expression of PRR15 mRNA (PMID 27392435)
- [Cisplatin co-treated with jinfukang] results in increased expression of PRR19 mRNA (PMID 27392435)
- [Cisplatin co-treated with jinfukang] results in increased expression of PRR5 mRNA (PMID 27392435)
- [Cisplatin co-treated with jinfukang] results in increased expression of PRRG2 mRNA (PMID 27392435)
- [Cisplatin co-treated with jinfukang] results in increased expression of PRRT2 mRNA (PMID 27392435)
- [Cisplatin co-treated with jinfukang] results in increased expression of PRSS57 mRNA (PMID 27392435)
- [Cisplatin co-treated with jinfukang] results in increased expression of PRXL2A mRNA (PMID 27392435)
- Cisplatin affects the reaction [Piroxicam results in decreased expression of PSAP mRNA] (PMID 21858171)
- [Cisplatin co-treated with jinfukang] results in increased expression of PSAT1 mRNA (PMID 27392435)
- Cisplatin promotes the reaction [Piroxicam results in decreased expression of PSMA2 mRNA] (PMID 21858171)
- PSMB10 mRNA results in decreased susceptibility to Cisplatin (PMID 23165153)
- PSMB10 protein results in decreased susceptibility to Cisplatin (PMID 16734730)
- [Cisplatin co-treated with jinfukang] results in increased expression of PSMB6 mRNA (PMID 27392435)
- [Cisplatin co-treated with jinfukang] results in increased expression of PSMB8 mRNA (PMID 27392435)
- [Cisplatin co-treated with jinfukang] results in increased expression of PSMB9 mRNA (PMID 27392435)
- PSMB9 mRNA results in decreased susceptibility to Cisplatin (PMID 23165153)
- Cisplatin affects the reaction [Piroxicam results in decreased expression of PSMD12 mRNA] (PMID 21858171)
- [Cisplatin co-treated with jinfukang] results in decreased expression of PSMD12 mRNA (PMID 27392435)
- [Cisplatin results in decreased susceptibility to Cisplatin] which results in increased expression of PSMD14 mRNA (PMID 30871063)
- [Cisplatin co-treated with jinfukang] results in increased expression of PSME2 mRNA (PMID 27392435)
- [Cisplatin co-treated with jinfukang] results in increased expression of PSMG3-AS1 mRNA (PMID 27392435)
- [Cisplatin co-treated with jinfukang] results in decreased expression of PSORS1C2 mRNA (PMID 27392435)
- [Cisplatin co-treated with jinfukang] results in increased expression of PTAFR mRNA (PMID 27392435)
- [Cisplatin co-treated with jinfukang] results in decreased expression of PTBP2 mRNA (PMID 27392435)
- [Cisplatin co-treated with jinfukang] results in decreased expression of PTCH2 mRNA (PMID 27392435)
- [Cisplatin co-treated with jinfukang] results in decreased expression of PTCHD4 mRNA (PMID 27392435)
- [Cisplatin results in decreased susceptibility to Cisplatin] which results in increased expression of PTEN mRNA (PMID 30871063)
- PTEN protein affects the susceptibility to [Cisplatin co-treated with 3-amino-6-(4-(methylsulfonyl)phenyl)-N-phenylpyrazine-2-carboxamide] (PMID 37802411)
- PTEN results in increased susceptibility to Cisplatin (PMID 21116717)
- [Cisplatin co-treated with ciglitazone] results in decreased expression of PTGER3 (PMID 21681689)
- [Cisplatin co-treated with ciglitazone] results in decreased expression of PTGES (PMID 21681689)
- [Cisplatin co-treated with jinfukang] results in increased expression of PTGES mRNA (PMID 27392435)
- [Cisplatin co-treated with jinfukang] results in increased expression of PTGR1 mRNA (PMID 27392435)
- [Cisplatin co-treated with jinfukang] results in increased expression of PTGR2 mRNA (PMID 27392435)
- PTGS1 protein affects the susceptibility to Cisplatin (PMID 16217747)
- 6-hydroxy-2,5,7,8-tetramethylchroman-2-carboxylic acid inhibits the reaction [Cisplatin results in increased expression of PTGS2 protein] (PMID 37497868)
- astilbin inhibits the reaction [Cisplatin results in increased expression of PTGS2 protein] (PMID 29471006)
- [Cisplatin co-treated with ciglitazone] results in decreased expression of PTGS2 (PMID 21681689)
- [Cisplatin co-treated with Fluorouracil] affects the expression of PTGS2 protein (PMID 16322294)
- [Cisplatin co-treated with jinfukang] results in increased expression of PTGS2 mRNA (PMID 27392435)
- PTGS2 results in decreased susceptibility to Cisplatin (PMID 15517878)
- SRT1720 inhibits the reaction [Cisplatin results in increased expression of PTGS2 protein] (PMID 37497868)
- [tetraarsenic tetrasulfide co-treated with Cisplatin] results in decreased expression of PTGS2 protein (PMID 26586936)
- Cisplatin promotes the reaction [jinfukang results in decreased expression of PTHLH mRNA] (PMID 27392435)
- jinfukang promotes the reaction [Cisplatin results in decreased expression of PTHLH mRNA] (PMID 27392435)
- [Cisplatin co-treated with jinfukang] results in increased expression of PTK7 mRNA (PMID 27392435)
- [Piroxicam co-treated with Cisplatin] results in decreased expression of PTP4A1 mRNA (PMID 21858171)
- Cisplatin affects the reaction [Piroxicam results in decreased expression of PTP4A2 mRNA] (PMID 21858171)
- [Cisplatin co-treated with jinfukang] results in decreased expression of PTPN14 mRNA (PMID 27392435)
- [Cisplatin co-treated with jinfukang] results in decreased expression of PTPN21 mRNA (PMID 27392435)
- [Cisplatin co-treated with jinfukang] results in increased expression of PTPN3 mRNA (PMID 27392435)
- [Cisplatin co-treated with jinfukang] results in increased expression of PTPN6 mRNA (PMID 27392435)
- Cisplatin promotes the reaction [jinfukang results in increased expression of PTPN6 mRNA] (PMID 27392435)
- jinfukang promotes the reaction [Cisplatin results in increased expression of PTPN6 mRNA] (PMID 27392435)
- [Cisplatin co-treated with jinfukang] results in increased expression of PTPRB mRNA (PMID 27392435)
- [Cisplatin co-treated with jinfukang] results in increased expression of PTPRCAP mRNA (PMID 27392435)
- [Cisplatin co-treated with Panobinostat] affects the expression of PTPRF mRNA (PMID 21791302)
- [Cisplatin co-treated with jinfukang] results in decreased expression of PTPRG mRNA (PMID 27392435)
- Cisplatin promotes the reaction [jinfukang results in decreased expression of PTPRK mRNA] (PMID 27392435)
- jinfukang promotes the reaction [Cisplatin results in decreased expression of PTPRK mRNA] (PMID 27392435)
- [Cisplatin co-treated with jinfukang] results in decreased expression of PTPRN2 mRNA (PMID 27392435)
- [Cisplatin co-treated with jinfukang] results in increased expression of PTPRU mRNA (PMID 27392435)
- [Cisplatin co-treated with jinfukang] results in increased expression of PTTG1 mRNA (PMID 27392435)
- [Cisplatin co-treated with jinfukang] results in decreased expression of PTX3 mRNA (PMID 27392435)
- [Piroxicam co-treated with Cisplatin] results in decreased expression of PTX3 mRNA (PMID 21858171)
- PUF60 protein results in increased susceptibility to Cisplatin (PMID 21435101)
- [Cisplatin co-treated with jinfukang] results in decreased expression of PVR mRNA (PMID 27392435)
- [Cisplatin co-treated with jinfukang] results in increased expression of PVRIG mRNA (PMID 27392435)
- [Cisplatin co-treated with jinfukang] results in increased expression of PVRL1 mRNA (PMID 27392435)
- [Cisplatin co-treated with jinfukang] results in increased expression of PWWP3A mRNA (PMID 27392435)
- [Cisplatin co-treated with jinfukang] results in decreased expression of PXDC1 mRNA (PMID 27392435)
- [Cisplatin co-treated with jinfukang] results in increased expression of PXDN mRNA (PMID 27392435)
- PXDN protein affects the susceptibility to Cisplatin (PMID 16217747)
- [Cisplatin co-treated with jinfukang] results in decreased expression of PXK mRNA (PMID 27392435)
- [Cisplatin co-treated with jinfukang] results in increased expression of PXN-AS1 mRNA (PMID 27392435)
- 3-methyladenine inhibits the reaction [ginsenoside Rg3 inhibits the reaction [Cisplatin results in increased expression of PYCARD protein]] (PMID 34423507)
- [Cisplatin co-treated with jinfukang] results in increased expression of PYCARD mRNA (PMID 27392435)
- ginsenoside Rg3 inhibits the reaction [Cisplatin results in increased expression of PYCARD protein] (PMID 34423507)
- [Cisplatin co-treated with jinfukang] results in decreased expression of PYGM mRNA (PMID 27392435)
- [Cisplatin co-treated with jinfukang] results in increased expression of PYM1 mRNA (PMID 27392435)
- [Cisplatin co-treated with jinfukang] results in increased expression of QARS1 mRNA (PMID 27392435)
- [Cisplatin co-treated with jinfukang] results in decreased expression of QPCT mRNA (PMID 27392435)
- [Cisplatin co-treated with jinfukang] results in increased expression of QPRT mRNA (PMID 27392435)
- [Cisplatin co-treated with jinfukang] results in decreased expression of QRICH2 mRNA (PMID 27392435)
- QSOX1 protein results in decreased susceptibility to Cisplatin (PMID 16734730)
- [Cisplatin co-treated with jinfukang] results in increased expression of QTGAL mRNA (PMID 27392435)
- [Cisplatin co-treated with jinfukang] results in decreased expression of QTMAN mRNA (PMID 27392435)
- [Cisplatin co-treated with jinfukang] results in decreased expression of QTRT2 mRNA (PMID 27392435)
- [Cisplatin co-treated with jinfukang] results in increased expression of RAB11B-AS1 mRNA (PMID 27392435)
- [Cisplatin co-treated with jinfukang] results in decreased expression of RAB23 mRNA (PMID 27392435)
- [Cisplatin co-treated with jinfukang] results in increased expression of RAB24 mRNA (PMID 27392435)
- [Cisplatin co-treated with jinfukang] results in increased expression of RAB26 mRNA (PMID 27392435)
- [Piroxicam co-treated with Cisplatin] results in decreased expression of RAB2A mRNA (PMID 21858171)
- [Cisplatin co-treated with jinfukang] results in decreased expression of RAB30 mRNA (PMID 27392435)
- [Cisplatin co-treated with jinfukang] results in decreased expression of RAB32 mRNA (PMID 27392435)
- [Cisplatin co-treated with jinfukang] results in increased expression of RAB37 mRNA (PMID 27392435)
- [Cisplatin co-treated with jinfukang] results in increased expression of RAB3A mRNA (PMID 27392435)
- [Cisplatin co-treated with jinfukang] results in decreased expression of RAB3B mRNA (PMID 27392435)
- [Cisplatin co-treated with jinfukang] results in increased expression of RAB3D mRNA (PMID 27392435)
- [Cisplatin co-treated with jinfukang] results in decreased expression of RAB3GAP2 mRNA (PMID 27392435)
- RAB40B protein affects the susceptibility to Cisplatin (PMID 16217747)
- [Cisplatin co-treated with jinfukang] results in decreased expression of RAB42 mRNA (PMID 27392435)
- [Cisplatin co-treated with jinfukang] results in decreased expression of RAB4B-EGLN2 mRNA (PMID 27392435)
- [Cisplatin co-treated with jinfukang] results in increased expression of RAB6B mRNA (PMID 27392435)
- [Piroxicam co-treated with Cisplatin] results in decreased expression of RAB7A mRNA (PMID 21858171)
- [Cisplatin co-treated with jinfukang] results in increased expression of RAB7L1 mRNA (PMID 27392435)
- RAB8A results in decreased susceptibility to Cisplatin (PMID 21969054)
- TMEM205 promotes the reaction [RAB8A results in decreased susceptibility to Cisplatin] (PMID 21969054)
- [Piroxicam co-treated with Cisplatin] results in increased expression of RABEP1 mRNA (PMID 21858171)
- [Cisplatin co-treated with jinfukang] results in increased expression of RABGGTA mRNA (PMID 27392435)
- [Cisplatin co-treated with jinfukang] results in decreased expression of RABL3 mRNA (PMID 27392435)
- [Cisplatin results in decreased susceptibility to Cisplatin] which results in increased expression of RAC1 mRNA (PMID 30871063)
- [Cisplatin co-treated with jinfukang] results in increased expression of RAC3 mRNA (PMID 27392435)
- Cisplatin inhibits the reaction [Piroxicam results in increased expression of RACGAP1 mRNA] (PMID 21858171)
- RAD21 protein affects the susceptibility to Cisplatin (PMID 16217747)
- RAD23A results in decreased susceptibility to Cisplatin (PMID 21742020)
- 2-(4-morpholinyl)-8-phenyl-4H-1-benzopyran-4-one inhibits the reaction [Cisplatin results in increased expression of RAD23B protein] (PMID 21742020)
- RAD23B mutant form inhibits the reaction [Cisplatin results in increased expression of TP53 protein] (PMID 21742020)
- RAD23B mutant form inhibits the reaction [Cisplatin results in increased expression of XPC protein] (PMID 21742020)
- RAD23B results in decreased susceptibility to Cisplatin (PMID 21742020)
- RAD23B results in increased susceptibility to Cisplatin (PMID 21878529)
- U 0126 inhibits the reaction [Cisplatin results in increased expression of RAD23B protein] (PMID 21742020)
- Wortmannin inhibits the reaction [Cisplatin results in increased expression of RAD23B protein] (PMID 21742020)
- Cisplatin promotes the reaction [Piroxicam results in decreased expression of RAD50 mRNA] (PMID 21858171)
- [cerous chloride co-treated with Cisplatin] results in increased expression of RAD51 protein (PMID 38253231)
- [Cisplatin co-treated with selenocystine] results in decreased expression of RAD51 protein (PMID 39461470)
- [lanthanum chloride co-treated with Cisplatin] results in increased expression of RAD51 protein (PMID 38253231)
- selenocystine inhibits the reaction [Cisplatin results in increased expression of RAD51 protein] (PMID 39461470)
- TNF protein affects the reaction [Cisplatin affects the cleavage of RAD51 protein] (PMID 36425765)
- [Cisplatin co-treated with jinfukang] results in increased expression of RAD51-AS1 mRNA (PMID 27392435)
- [Cisplatin co-treated with jinfukang] results in decreased expression of RAD51B mRNA (PMID 27392435)
- [Cisplatin co-treated with jinfukang] results in decreased expression of RAD51L3-RFFL mRNA (PMID 27392435)
- RAF1 results in decreased susceptibility to Cisplatin (PMID 21849418)
- [Cisplatin co-treated with jinfukang] results in decreased expression of RAI14 mRNA (PMID 27392435)
- RALB protein results in decreased susceptibility to Cisplatin (PMID 16734730)
- [Cisplatin co-treated with jinfukang] results in increased expression of RALBP1 mRNA (PMID 27392435)
- [Cisplatin co-treated with jinfukang] results in increased expression of RALGDS mRNA (PMID 27392435)
- [Cisplatin co-treated with jinfukang] results in decreased expression of RALGPS1 mRNA (PMID 27392435)
- [Cisplatin co-treated with jinfukang] results in decreased expression of RANBP17 mRNA (PMID 27392435)
- [Piroxicam co-treated with Cisplatin] results in decreased expression of RANBP2 mRNA (PMID 21858171)
- [Cisplatin co-treated with jinfukang] results in increased expression of RAP1GAP mRNA (PMID 27392435)
- [Cisplatin co-treated with jinfukang] results in decreased expression of RAP1GAP2 mRNA (PMID 27392435)
- [Cisplatin co-treated with jinfukang] results in decreased expression of RAP1GDS1 mRNA (PMID 27392435)
- [Cisplatin co-treated with jinfukang] results in increased expression of RAP2B mRNA (PMID 27392435)
- [Cisplatin co-treated with jinfukang] results in increased expression of RAPGEF3 mRNA (PMID 27392435)
- [Cisplatin co-treated with jinfukang] results in decreased expression of RARA mRNA (PMID 27392435)
- [Estradiol results in increased expression of RARB mRNA] which results in increased susceptibility to Cisplatin (PMID 28323900)
- [Cisplatin co-treated with jinfukang] results in increased expression of RARRES1 mRNA (PMID 27392435)
- Cisplatin promotes the reaction [jinfukang results in decreased expression of RASA1 mRNA] (PMID 27392435)
- jinfukang promotes the reaction [Cisplatin results in decreased expression of RASA1 mRNA] (PMID 27392435)
- [Cisplatin co-treated with jinfukang] results in increased expression of RASAL1 mRNA (PMID 27392435)
- [Cisplatin co-treated with jinfukang] results in decreased expression of RASAL2 mRNA (PMID 27392435)
- [Cisplatin co-treated with jinfukang] results in decreased expression of RASEF mRNA (PMID 27392435)
- Cisplatin promotes the reaction [jinfukang results in decreased expression of RASGRF2 mRNA] (PMID 27392435)
- jinfukang promotes the reaction [Cisplatin results in decreased expression of RASGRF2 mRNA] (PMID 27392435)
- [Cisplatin co-treated with jinfukang] results in decreased expression of RASGRP1 mRNA (PMID 27392435)
- [Cisplatin co-treated with jinfukang] results in decreased expression of RASGRP3 mRNA (PMID 27392435)
- ABT-737 promotes the reaction [RASSF1 results in increased susceptibility to Cisplatin] (PMID 21880625)
- [Cisplatin co-treated with Panobinostat] affects the expression of RASSF1 mRNA (PMID 21791302)
- Cisplatin promotes the reaction [jinfukang results in decreased expression of RASSF1 mRNA] (PMID 27392435)
- jinfukang promotes the reaction [Cisplatin results in decreased expression of RASSF1 mRNA] (PMID 27392435)
- RASSF1 protein results in increased susceptibility to Cisplatin (PMID 17444856)
- RASSF1 results in increased susceptibility to Cisplatin (PMID 21880625)
- [Cisplatin co-treated with jinfukang] results in increased expression of RASSF10 mRNA (PMID 27392435)
- [Cisplatin co-treated with jinfukang] results in increased expression of RASSF4 mRNA (PMID 27392435)
- [Cisplatin co-treated with jinfukang] results in decreased expression of RASSF8 mRNA (PMID 27392435)
- RB1 protein affects the susceptibility to Cisplatin (PMID 14704340, 17640669)
- [Cisplatin co-treated with jinfukang] results in decreased expression of RBAK-RBAKDN mRNA (PMID 27392435)
- [Cisplatin co-treated with jinfukang] results in increased expression of RBBP9 mRNA (PMID 27392435)
- RBCK1 protein affects the susceptibility to Cisplatin (PMID 16217747)
- RBFOX2 protein affects the susceptibility to Cisplatin (PMID 16217747)
- [Cisplatin co-treated with jinfukang] results in increased expression of RBFOX3 mRNA (PMID 27392435)
- [Cisplatin co-treated with jinfukang] results in increased expression of RBL2 mRNA (PMID 27392435)
- [Cisplatin co-treated with jinfukang] results in decreased expression of RBM24 mRNA (PMID 27392435)
- Cisplatin affects the reaction [Piroxicam results in decreased expression of RBM25 mRNA] (PMID 21858171)
